Caption: Pathway impact (A) and network mapping (B) of differential metabolites in T2 after administration. A, Bubble plots of the metabolic pathways affected in estrous versus anestrous subjects. The lighter and smaller bubbles represent least affected pathways, whereas the larger and darker bubbles represent the more markedly affected pathways. B, Blue font represents upregulation, red font represents downregulation
Paper: Metabolic alterations in dairy cows with subclinical ketosis after treatment with carboxymethyl chitosan‐loaded, reduced glutathione nanoparticles. Chang Zhao, et al. J Vet Intern Med. 2020 Nov-Dec;34(6):2787-2799. PMC7694824, F6
Pathway figure: Pathway impact (A) and network mapping (B) of differential metabolites in T2 after administration
